Taurine
Homo sapiens, Comparative Toxicogenomics Database, MeSH D013654

Taurine results in decreased expression of mRNA:
- ADORA2A, BID, BMPR2, CAP2, CHN1, CXCR3, DDAH1, FGFR1, GRM7, GUCY1A1, HMGB1, IGFBP3, LYN, MS4A6A, OR51E2, PAG1, PAK4, PPP2R5E, PRKAR2B, PSEN2, PTPRK, RAB5A, RAPGEF2, SRP54, STAT3, TACR1, TP53I3, TYK2, VCP (PMID 16579726)

Taurine results in increased expression of mRNA:
- ABL2, ADAP2, ADRA1B, CAP2, CGA, COPS2, DGKZ, EI24, KRIT1, LANCL1, POLB, POLD1, POLM, PPP1R16B, RAD51C, RAD9A, RASGRP1, RPS6KA2, SCG5, SMC3, SNAPC5, SPRY2, TEK, XRCC4 (PMID 16579726)

Interactions in context:
- Taurine inhibits the reaction [Arsenic Trioxide results in increased expression of ACTA2 protein] (PMID 30677399)
- Taurine inhibits the reaction [Arsenic Trioxide results in decreased phosphorylation of AKT1 protein] (PMID 30362509)
- [Taurine co-treated with 3-methyladenine] inhibits the reaction [1-nitropyrene results in increased expression of ATG7 mRNA] (PMID 29078374)
- [3-methyladenine co-treated with Taurine] inhibits the reaction [1-nitropyrene results in decreased expression of ATP5PD mRNA] (PMID 29078374)
- Taurine inhibits the reaction [arsenite results in decreased expression of BDNF mRNA] (PMID 23744399)
- Taurine inhibits the reaction [[Arsenic Trioxide co-treated with lipopolysaccharide, Escherichia coli O111 B4] results in increased cleavage of CASP1 protein] (PMID 30237538)
- [Taurine co-treated with 3-methyladenine] inhibits the reaction [1-nitropyrene results in decreased expression of CEBPA mRNA] (PMID 29078374)
- Taurine inhibits the reaction [[Arsenic Trioxide co-treated with lipopolysaccharide, Escherichia coli O111 B4] results in increased expression of CTSB protein] (PMID 30237538)
- DEK protein results in increased chemical synthesis of Taurine (PMID 28558019)
- FAS protein results in increased secretion of Taurine (PMID 10864002)
- Taurine binds to and results in increased activity of GLRA1 protein (PMID 15081878)
- Taurine inhibits the reaction [Arsenic Trioxide results in increased phosphorylation of GSK3B protein] (PMID 30362509)
- Taurine inhibits the reaction [Arsenic Trioxide results in decreased phosphorylation of GYS1 protein] (PMID 30362509)
- Taurine inhibits the reaction [[Arsenic Trioxide co-treated with lipopolysaccharide, Escherichia coli O111 B4] results in increased expression of IL1B protein] (PMID 30237538)
- Taurine inhibits the reaction [Arsenic Trioxide results in increased phosphorylation of IRS1 protein] (PMID 30362509)
- Taurine inhibits the reaction [Arsenic Trioxide results in increased cleavage of MAP1LC3B protein] (PMID 30677399)
- Taurine inhibits the reaction [Arsenic Trioxide results in increased expression of MAP1LC3B protein] (PMID 30237538)
- Taurine inhibits the reaction [arsenite results in decreased expression of NDRG4 mRNA] (PMID 23744399)
- [Taurine co-treated with 3-methyladenine] inhibits the reaction [1-nitropyrene results in decreased expression of NDUFA1 mRNA] (PMID 29078374)
- Taurine promotes the reaction [3-methyladenine inhibits the reaction [1-nitropyrene results in decreased expression of NDUFA2 mRNA]] (PMID 29078374)
- [3-methyladenine co-treated with Taurine] inhibits the reaction [1-nitropyrene results in decreased expression of NDUFC2 mRNA] (PMID 29078374)
- [3-methyladenine co-treated with Taurine] inhibits the reaction [1-nitropyrene results in decreased expression of NDUFS4 mRNA] (PMID 29078374)
- Taurine inhibits the reaction [[Arsenic Trioxide co-treated with lipopolysaccharide, Escherichia coli O111 B4] results in increased expression of NLRP3 protein] (PMID 30237538)
- Taurine inhibits the reaction [Arsenic Trioxide results in increased expression of PPARA protein] (PMID 30677399)
- Taurine inhibits the reaction [Arsenic Trioxide results in decreased expression of PPARG protein] (PMID 30362509)
- Taurine inhibits the reaction [arsenite results in decreased expression of SIRT1 mRNA] (PMID 23744399)
- Taurine inhibits the reaction [Arsenic Trioxide results in decreased expression of SQSTM1 protein] (PMID 30237538, 30362509, 30677399)
- Taurine inhibits the reaction [Silicon Dioxide results in increased expression of TGFB1 mRNA] (PMID 19337903)
- Taurine inhibits the reaction [Silicon Dioxide results in increased expression of TGFB1 protein] (PMID 19337903)

Effects on cell and tissue processes:
- Taurine inhibits the reaction [FAS protein results in increased apoptotic DNA fragmentation], in Jurkat Cells (PMID 10864002)
- [Taurine co-treated with 3-methyladenine] inhibits the reaction [1-nitropyrene results in increased autophagy], in Bronchi, Epithelial Cells (PMID 29078374)
- Taurine inhibits the reaction [arsenite results in decreased cell population proliferation], in Cell Line, Tumor (PMID 23744399)
- [[Pyruvaldehyde co-treated with Liraglutide] affects cellular metabolic process] which results in increased abundance of Taurine, in Neural Stem Cells, Cell Line, Tumor (PMID 35985417)
- Taurine inhibits the reaction [Arsenic Trioxide results in decreased glucose import], in Hep G2 Cells (PMID 30362509)
- Taurine results in increased glycolytic process, in K562 Cells (PMID 40369079)
- Taurine inhibits the reaction [Arsenic Trioxide results in increased lipid droplet disassembly], in Hepatic Stellate Cells, Cell Line (PMID 30677399)
- [[Polystyrenes results in increased abundance of Microplastics] which affects metabolic process] which results in increased abundance of Taurine, in Liver, Epithelial Cells, Cell Line, Transformed (PMID 38065500)
- Taurine inhibits the reaction [arsenite results in increased negative regulation of mitotic cell cycle], in Cell Line, Tumor (PMID 23744399)
- Taurine inhibits the reaction [Arsenic Trioxide results in increased positive regulation of autophagy], in Hepatic Stellate Cells, Cell Line (PMID 30677399)
- [[Taurine binds to Zinc] which co-treated with poly(N-vinylpyrrolidine)] inhibits the reaction [Biological Products results in increased positive regulation of cell death], in Hepatocytes, Cell Line (PMID 27501764)
- [Taurine co-treated with Zinc Acetate] inhibits the reaction [Biological Products results in increased positive regulation of cell death], in Hepatocytes, Cell Line (PMID 27501764)
- Taurine inhibits the reaction [Biological Products results in increased positive regulation of cell death], in Hepatocytes, Cell Line (PMID 27501764)
- Taurine inhibits the reaction [Hydrogen Peroxide results in increased positive regulation of cell death], in HL-60 Cells (PMID 26102013)
- Taurine inhibits the reaction [Arsenic Trioxide results in increased positive regulation of collagen biosynthetic process], in Hepatic Stellate Cells, Cell Line (PMID 30677399)
- Taurine inhibits the reaction [Arsenic Trioxide results in increased positive regulation of hepatic stellate cell activation], in Hepatic Stellate Cells, Cell Line (PMID 30677399)
- Taurine inhibits the reaction [[Arsenic Trioxide co-treated with lipopolysaccharide, Escherichia coli O111 B4] results in increased pyroptosis], in Hep G2 Cells (PMID 30237538)
- Taurine inhibits the reaction [arsenite results in increased reactive oxygen species biosynthetic process], in Cell Line, Tumor (PMID 23744399)
- Taurine promotes the reaction [3-methyladenine inhibits the reaction [1-nitropyrene results in increased reactive oxygen species biosynthetic process]], in Bronchi, Epithelial Cells (PMID 29078374)
- [FAS protein results in increased secretion of Taurine] which results in decreased regulation of cell size, in Jurkat Cells (PMID 10864002)
- [Cantharidin affects regulation of cellular metabolic process] which results in decreased abundance of Taurine, in Hepatocytes, Cell Line (PMID 32726682)
- [epigallocatechin gallate affects regulation of cellular metabolic process] which results in decreased abundance of Taurine, in HT29 Cells (PMID 32512070)
- [Zoledronic Acid results in decreased regulation of fatty acid metabolic process] which results in decreased abundance of Taurine, in Kidney Tubules, Proximal, Epithelial Cells, Cell Line (PMID 28871336)
- Taurine inhibits the reaction [arsenite affects regulation of mitochondrial membrane potential], in Cell Line, Tumor (PMID 23744399)
- Taurine promotes the reaction [3-methyladenine inhibits the reaction [1-nitropyrene affects regulation of mitochondrial membrane potential]], in Bronchi, Epithelial Cells (PMID 29078374)
- [Taurine co-treated with GLRA1 protein] results in increased regulation of monoatomic ion transmembrane transporter activity, in HEK293 Cells (PMID 9927632)
- [Hydrogen Peroxide affects taurine metabolic process] which results in increased abundance of Taurine, in Myocytes, Cardiac, Cell Line, Transformed (PMID 35227738)
- [Isoniazid affects taurine metabolic process] which results in decreased abundance of Taurine, in Hep G2 Cells (PMID 40015660)
- [malaoxon results in increased taurine metabolic process] which affects the metabolism of Taurine, in Hep G2 Cells (PMID 30673264)
- [Malathion results in increased taurine metabolic process] which affects the metabolism of Taurine, in Hep G2 Cells (PMID 30673264)
- [[Palmitic Acid co-treated with Arsenic] affects taurine metabolic process] which results in increased abundance of Taurine, in Hep G2 Cells (PMID 33736254)
- [[Plasticizers co-treated with Cosmetics co-treated with Flame Retardants co-treated with perfluorooctanoic acid co-treated with Phytoestrogens] affects taurine metabolic process] which affects the abundance of Taurine, in MCF-7 Cells (PMID 33325755)
- [Ribavirin affects taurine metabolic process] which results in increased abundance of Taurine, in Lung, Cell Line, Tumor (PMID 36529159)
